Estrogen receptor alpha inactivation leads to increased lipid accumulation
Key event relationship 2906, AOP-Wiki
Upstream event: Estrogen receptor alpha inactivation
Downstream event: increased lipid accumulation

Part of:
- ERa inactivation alters AT expansion and functions and leads to insulin resistance and metabolically unhealthy obesity (AOP 493)